Pathway figure: Co-Inhibitory Molecules – Their Role in Health and Autoimmunity; Highlighted by Immune Related Adverse Events
Paper: Co-Inhibitory Molecules – Their Role in Health and Autoimmunity; Highlighted by Immune Related Adverse Events. Stinne R. Greisen, et al. Front Immunol. 2022;13:883733. PMC9243421, F1

Caption: Schematic drawing of the interaction between an activated T cell and a cancer cell. The cancer cell exploits the PD-1 pathway, reducing T cell activity. When blocking the PD-1 pathway with antibodies, the T cell becomes sufficiently activated to kill the cancer cell. As a response to increased T cell activation and inflammation, immune related adverse events (irAE) develop. These target different organs and resembles known autoimmune diseases present in the same organ. Created with BioRender.com.
